EC 3.1.3.4: phosphatidate phosphatase (BRENDA) (part 2 of 14)
Reaction: a 1,2-diacylglycerol 3-phosphate + H2O = a 1,2-diacyl-sn-glycerol + phosphate

Protein (continued):
- PAH2 (Q9FMN2), PAH1 (Q9SF47) (PAH2 (Q9FMN2): ecotype Columbia-0; PAH1 (Q9SF47): ecotype Columbia-0); Arabidopsis thaliana [Craddock 2015]
- PAP2L2 (A5HKK6); Parageobacillus toebii, Parageobacillus toebii T-85 [Zhang 2008a]
- PLPP3 (O14495); Homo sapiens [Busnelli 2018, Touat-Hamici 2016]
- Plpp3 (Q99JY8); Mus musculus [Busnelli 2018, Federico 2018]
- PLPP4 (Q5VZY2), PLPP5 (Q8NEB5) (PLPP4 (Q5VZY2): DPPL2; isozyme DPPL2; PLPP5 (Q8NEB5): DPPL1; isozyme DPPL1); Homo sapiens [Takeuchi 2007]
- PLPPR1 (Q8TBJ4) (LPR1); Homo sapiens [Sigal 2007]
- PLPPR3 (Q6T4P5), PLPPR4 (Q7Z2D5), PLPPR1 (Q8TBJ4), PLPPR2 (Q96GM1) (PLPPR3 (Q6T4P5): LPR-3; LPR-3; PLPPR4 (Q7Z2D5): PRG-1 or LPR-4; PRG-1 or LPR-4; PLPPR1 (Q8TBJ4): PRG-3 or LPR-1; isozyme PRG-3 or LPR-1; PLPPR2 (Q96GM1): LPR-2 or PRG-4; PRG-4 or LPR-2); Homo sapiens [Brindley 2004]
- PLPPR5 (Q32ZL2) (transcript PAP2d_v2, PAP2 protein; PAP2d, transcript PAP2d_v2; PLPPR5 (Q32ZL2): transcript PAP2d_v1, PAP2 protein fragment; PAP2d, transcript PAP2d_v1); Homo sapiens [Sun 2005]
- Q0SKM5; Rhodococcus jostii [Hernandez 2015]
- Q0WUC2, LPPG (Q6NLA5), LPPE2 (Q6NQL6), LPPB (Q9SUW4) (This UniProt-ID has been deleted; ecotype Columbia-0, Arabidopsis contains five homologs of cyanobacterial LPP; Q0WUC2: isozyme LPPdelta; ecotype Columbia-0; LPPG (Q6NLA5): isozyme LPPgamma; ecotype Columbia-0, Arabidopsis contains five homologs of cyanobacterial LPP; LPPE2 (Q6NQL6): isozyme LPPepsilon2; ecotype Columbia-0, Arabidopsis contains five homologs of cyanobacterial LPP; LPPB (Q9SUW4): isozyme LPPbeta; ecotype Columbia-0, Arabidopsis contains five homologs of cyanobacterial LPP); Arabidopsis thaliana [Nakamura 2007]
- SCO1753 (Q9EWX3), SCO1102 (Q9K3P6) (SCO1753 (Q9EWX3): isoform Ippbeta; SCO1102 (Q9K3P6): isoform Ippalpha); Streptomyces coelicolor, Streptomyces coelicolor ATCC BAA-471 [Comba 2013]

Reaction and mechanism:
- a 1,2-diacylglycerol 3-phosphate + H2O = a 1,2-diacyl-sn-glycerol + phosphate (catalytic site structure within the transverse plane of the vacuole membrane, overview); Saccharomyces cerevisiae [Han 2004]
- a 1,2-diacylglycerol 3-phosphate + H2O = a 1,2-diacyl-sn-glycerol + phosphate (the active site of plasma membrane LPP-1, LPP-2, and LPP-3 is outside the cell, the conserved phosphatase family amino acids are essential for catalytic activity); Drosophila melanogaster [Brindley 2004]

Natural substrates and products:
- LPP is involved in regulation of bioactive lipids acting in signalling pathways; Homo sapiens [Sun 2005]
- LPP is involved in regulation of bioactive lipids acting in signalling pathways, LPP-1 regulates lysophosphatidic acid- and platelet-derived-growth-factor-induced cell migration via the p42/p44 MAPK pathway, overview; Mus musculus [Long 2006]
- LPP is involved in regulation of bioactive lipids acting in signalling pathways, physiological roles of enzyme activity at the cell surface and intracellularly, overview; Mus musculus, Homo sapiens, Rattus norvegicus, Canis lupus familiaris [Pyne 2005]
- LPP is involved in regulation of bioactive lipids acting in signalling pathways, thus the enzyme is involved in cell division, cytoskeletal rearrangement, Ca2+ transients, and membrane movement, the enzyme is also able to hydrolyze extracellular substrates, lysophosphatidic acid and sphingosine 1-phosphate, involved in wound repair and tumor growth, metabolism of lysophosphatidic acid and sphingosine 1-phosphate, intra- and extracellular function, LPP-3 is involved in embryonal axis patterning, overview; Homo sapiens [Brindley 2004]
- LPP is involved in regulation of bioactive lipids acting in signalling pathways, thus the enzyme is involved in cell division, cytoskeletal rearrangement, Ca2+ transients, and membrane movement, the enzyme is also able to hydrolyze extracellular substrates, lysophosphatidic acid and sphingosine 1-phosphate, involved in wound repair and tumor growth, metabolism of lysophosphatidic acid and sphingosine 1-phosphate, intra- and extracellular function, Wunen and Wunen2 are essential for germ cell development, overview; Drosophila melanogaster [Brindley 2004]
- LPP is involved in regulation of bioactive lipids acting in signalling pathways, thus the enzyme is involved in cell division, cytoskeletal rearrangement, Ca2+ transients, and membrane movement, the enzyme is also able to hydrolyze extracellular substrates, lysophosphatidic acid and sphingosine 1-phosphate, involved in wound repair and tumor growth, metabolism of lysophosphatidic acid and sphingosine 1-phosphate, intra- and extracellular function, overview; Mus musculus, Rattus norvegicus, Homo sapiens [Brindley 2004]
- LPP is involved in regulation of bioactive lipids acting in signalling pathways, thus the enzyme is involved in cell division, cytoskeletal rearrangement, Ca2+ transients, and membrane movement, the enzyme is also able to hydrolyze extracellular substrates, lysophosphatidic acid and sphingosine 1-phosphate, involved in wound repair and tumor growth, overview, expression of PRG-1 in neurons increases extracellular lysophosphatidic acid breakdown and attenuates LPA-induced axonal retraction, metabolism of lysophosphatidic acid and sphingosine 1-phosphate, intra- and extracellular function, overview; Homo sapiens [Brindley 2004]
- LPP is involved in regulation of bioactive lipids, physiological roles of LPP isozymes; Mus musculus, Homo sapiens, Rattus norvegicus [Pyne 2004]
- Wunen and Wunen2 are involved in regulation of bioactive lipids and in survival and migration of germ cells, physiological roles of LPP isozymes; Drosophila melanogaster [Pyne 2004]
- activation of cytosolic phospholipase A 2 and attendant arachidonic acid release by phorbol esters in WISH cells requires prior generation of diacylglycerol by phosphatidate phosphohydrolase; Homo sapiens [Balboa 1998]
- critical roles of the enzyme in cell growth and differentiation; Homo sapiens [Kai 1997]
- expression of lipin-1 cells stimulates glycerolipid synthesis and secretion in McA-RH7777, overview; Rattus norvegicus [Bou Khalil 2009]
- expression of phosphatidic acid phosphatase 2a, which hydrolyzes lipids to generate diacylglycerol, is regulated by p73, a member of the p53 family, overview; Homo sapiens [Ishida 2007]
- hyperactivation of TORC2 exacerbates insulin resistance by enhancing expression of LIPIN1, a mammalian phosphatidic acid phosphatase for diacylglycerol synthesis, overview; Mus musculus [Ryu 2009]
- increasing LPP2 activity causes premature cyclin A expression and decreased LPP2 expression delays cyclin A expression, overview; Homo sapiens [Morris 2006]
- key enzyme involved in glycerolipid synthesis where it converts phosphatidic acid to diacylglycerol. PAP-1 is involved in phospholipid biosynthesis; Rattus norvegicus [Nanjundan 2000]
- lipin 2 is dynamically regulated in liver but is not a target gene of PGC-1alpha; Mus musculus [Gropler 2009]
- lipin-1 Smp2 exhibits phosphatidate phosphatase type-1 activity, which plays a key role in glycerolipid synthesis; Mus musculus, Saccharomyces cerevisiae [Donkor 2007]
- lipin-1 operates as a transcriptional coactivator in the nucleus together with nuclear receptors and coactivators to modulate gene expression in lipid metabolism. Lipin-1 levels are reduced in adipocytes from obesive persons. Lipin-2 mutations are involved in human diseases such as cutaneous inflammation, osteomyelitis and dyserythropoietic anemia, muations of lipin-1 cause recurrent acute myoglobinuria; Homo sapiens [Reue 2008]
- lipin-1 operates as a transcriptional coactivator together with nuclear receptors and coactivators to modulate gene expression in lipid metabolism; Saccharomyces cerevisiae [Reue 2008]
- lipin-1 operates as a transcriptional coactivator together with nuclear receptors and coactivators, e.g. PPARgamma coactivator 1alpha, i.e. PGC-1alpha, to modulate gene expression in lipid metabolism; Mus musculus, Rattus norvegicus [Reue 2008]
- mutations in laza causes a reduction in the light response and faster termination kinetics, loss of laza suppressed the severity of the phenotype caused by mutation of the diacylglycerol kinase, RDGA, retinal degeneration resulting from overexpression of the phospholipase D is suppressed by elimination of Laza, the flies have a requirement for a PLD/PAP-dependent pathway for achieving the maximal light response, since the Drosophila phototransduction cascade serves as a paradigm for characterizing the regulation of sensory signaling and TRP channels in vivo; Drosophila melanogaster [Kwon 2006]
- phosphatidic acid phosphohydrolase 1 and protein kinase C are required for Toll-like receptor-4-mediated group IVA phospholipase A2 activation, regulation, overview; Mus musculus [Grkovich 2009]
- phosphatidic acid phosphohydrolase, PAP, catalyzes the dephosphorylation of phosphatidic acid to diacylglycerol, the second messenger responsible for activation of protein kinase C; Homo sapiens, Rattus norvegicus [Burgdorf 2008]
- phosphatidic acid phosphohydrolase-1 is required for lipopolysaccharide-induced cyclooxygenase-2 expression in human U937 macrophages or P388D1 cells, inhibition of PAP-1 results in a decrease in LPS-induced COX-2 mRNA transcript production, COX-2 protein expression, and prostaglandin E2 release, regulation, overview; Homo sapiens [Grkovich 2006]
- rate-limiting enzyme for triglyceride synthesis, short-term administration of conjugated linoleic acid reduces activity 20%; Rattus norvegicus [Rahman 2002]
- regulation of cell survival by lipid phosphate phosphatases involves the modulation of intracellular phosphatidic acid and sphingosine 1-phosphate pools, the enzyme reduces the stimulation of the p42/p44 MAPK signalling pathway by sphingosine 1-phosphate and lysophosphatidic acid; Homo sapiens [Long 2005]
- role of PAP-1 as a key enzyme for cell integrity and survival; Homo sapiens [Fuentes 2003]
- the 45000 Da enzyme form and 104000 Da enzyme form are induced when cells enter the stationary phase of growth; Saccharomyces cerevisiae [Morlock 1991]
- the Mg2+-dependent enzyme of rat lung is involved in pulmonary glycerolipid biosynthesis; Rattus norvegicus [Walton 1984]
- the activity associated with the cytosol has a role in phosphocholine biosynthesis in rat lung; Rattus norvegicus [Casola 1979]
- the diacylglycerol formed by the enzyme is used as a substrate for galactolipid synthesis on the inner envelope membrane; Spinacia oleracea [Block 1983]
- the enzyme activity is involved in generation of phosphatidic acid and diaclyglycerol implicated in signal transduction, and in aging, overview; Rattus norvegicus [Pasquare 2004]
- the enzyme catalyzes the final steps in the reesterification of fatty acids to triacylglycerols; Rattus norvegicus [Schoonderwoerd 1990]
- the enzyme dephosphorylates bioactive lipid messengers, modifying or attenuating their activities, it plays a pivotal role in primordial germ cell migration and survival during embryogenesis; Drosophila melanogaster [Burnett 2004]
- the enzyme from plasma membrane increases in liver fibrosis but not regeneration. Stimulation of phosphatidate phosphohydrolase with its effect on the diacylglycerol/phosphatidate ratio may play a role in transduction of the fibrosis signal; Homo sapiens [Day 1993]
- the enzyme is involved in de novo synthesis of triacylglycerol, phosphatidylcholine and phosphatidylethanolamine; Rattus norvegicus [Martin 1991]
- the enzyme is involved in phototransduction, the enzyme acts synergistically with the diacylglycerol kinase, encoded by gene rdgA, both regulating response termination during phototransduction, regulation of phototransduction and phosphatidyl inositol 4,5-bisphosphate lipid signaling cascade, overview; Drosophila melanogaster [Garcia-Murillas 2006]
- the enzyme is involved in the activation of 5-lipoxygenase in polymorphonuclear leukocytes together with phospholipase D via diacylglyceride generation, PLD/PA-P pathway, overview; Homo sapiens [Albert 2008]
- the enzyme is proposed to catalyze the first enzymatic step in the important glucolipid pathway; Acholeplasma laidlawii, Acholeplasma laidlawii A [Berg 1997]
- the enzyme is regulated by estrogens in the liver and the uterus, E2 downregulates the enzyme in the uterus via the estrogen receptor in a primary response, overview; Mus musculus [Gowri 2007]
- the enzyme may play an important role in regulating inflammatory cell responses to extracellular phosphatidic acid in biological system; Homo sapiens [English 1997]
- the enzyme plays a major role in the synthesis of phospholipid and triacylglycerol; Saccharomyces cerevisiae [Carman 1997]
- the enzyme plays a major role in the synthesis of triacylglycerols and phospholipids in Saccharomyces cerevisiae, the PAH1 gene product is essential for its roles in lipid metabolism and cell physiology, role of PAH1-encoded PAP1 in lipid synthesis, pathway, overview; Saccharomyces cerevisiae [Han 2007]
- the enzyme plays an important role in regulating lipid synthesis in Saccharomyces cerevisiae, the enzyme is also involved in cell signaling mechanisms as part of the phospholipase D-phosphatidate phosphatase pathway; Saccharomyces cerevisiae [Wu 2000]
- the enzyme regulates the level of phosphorylated lipids acting as growth factors or second messengers, the enzyme is involved in lipid signaling pathways; Mus musculus [Yue 2004]
- the functional role of the enzyme in lamellar bodies is proposed in relation to glycerophospholipd metabolism; Sus scrofa [Spitzer 1978]
- 1,2-diacylglycerol 3-phosphate + H2O -> 1,2-diacyl-sn-glycerol + phosphate; Saccharomyces cerevisiae, Drosophila melanogaster, Candida albicans, Saccharomyces cerevisiae W303-1A, Homo sapiens [Carman 2018, Wang 2019, Mu 2019, Jin 2015, Han 2017, Park 2017, Mingorance 2018]
- 1,2-diacylglycerol 3-phosphate + H2O => 1,2-diacyl-sn-glycerol + phosphate; Saccharomyces cerevisiae [Carman 2009b]
- 1,2-dioleoyl-sn-glycerol-3 phosphate -> 1,2-dioleoyl-sn-glycerol + phosphate (insulin and epinephrine control lipin 1 primarily by changing localization rather than intrinsic PAP activity, overview); Mus musculus [Harris 2007]
- a 3-sn-phosphatidate + H2O -> a 1,2-diacyl-sn-glycerol + phosphate; Mus musculus, Parageobacillus toebii, Parageobacillus toebii T-85 [Grkovich 2009, Zhang 2008a]
- a 3-sn-phosphatidate + H2O -> a 1,2-diacyl-sn-glycerol + phosphate (dephosphorylation of these lipids terminates their signaling actions and generates products with additional biological activities or metabolic fates, overview); Bos taurus [Pasquare 2008]
- a 3-sn-phosphatidate + H2O -> a 1,2-diacyl-sn-glycerol + phosphate (key enzyme in glycerolipid synthesis, diacylglycerol is direct precursor of triacylglycerol, phosphoatidylcholine, and phosphatidylethanolamine. Lipin-1 influences lipid homeostasis and plays a critical role in adipocyte development with lipin-1A and lipin-1B having distinct purposes in the process, overview. Phosphorylation plays an important role in modulation of enzyme activity, overview); Mus musculus, Homo sapiens, Rattus norvegicus [Reue 2008]
- a 3-sn-phosphatidate + H2O -> a 1,2-diacyl-sn-glycerol + phosphate (key enzyme in glycerolipid synthesis, diacylglycerol is direct precursor of triacylglycerol, phosphoatidylcholine, and phosphatidylethanolamine. Pah1p regulates nuclear membrane growth during cell cycle. Phosphorylation plays an important role in modulation of enzyme activity, overview); Saccharomyces cerevisiae [Reue 2008]
- a 3-sn-phosphatidate + H2O -> a 1,2-diacyl-sn-glycerol + phosphate (key enzyme in the regulation of lipid synthesis, PAP generates a pool of diacylglycerol used for protein kinase C activation, and attenuates the signaling functions of phosphatidic acid); Homo sapiens [Carman 2009a]
- a 3-sn-phosphatidate + H2O -> a 1,2-diacyl-sn-glycerol + phosphate (key enzyme in the regulation of lipid synthesis, it PAP generates a pool of diacylglycerol used for protein kinase C activation, and attenuates the signaling functions of phosphatidic acid); Mus musculus, Saccharomyces cerevisiae [Carman 2009a]
- a 3-sn-phosphatidate + H2O -> a 1,2-diacyl-sn-glycerol + phosphate (lipin 1 is a bifunctional intracellular protein that regulates fatty acid metabolism in the nucleus via interactions with DNA-bound transcription factors and at the endoplasmic reticulum as a phosphatidic acid phosphohydrolase enzyme to catalyze the penultimate step in triglyceride synthesis. Lipin 2 plays an important role as a hepatic PAP-1 enzyme); Mus musculus [Gropler 2009]
- a 3-sn-phosphatidate + H2O -> a 1,2-diacyl-sn-glycerol + phosphate (lipin-1 is negatively regulated by phosphorylation during mitosis); Homo sapiens [Grimsey 2008]
- a 3-sn-phosphatidate + H2O -> a 1,2-diacyl-sn-glycerol + phosphate (lipin-1 plays a critical role in the perturbation of hepatic insulin signaling); Mus musculus [Ryu 2009]
- a 3-sn-phosphatidate + H2O -> a 1,2-diacyl-sn-glycerol + phosphate (lipin-2 is negatively regulated by phosphorylation during mitosis); Mus musculus [Grimsey 2008]
- a 3-sn-phosphatidate + H2O -> a 1,2-diacyl-sn-glycerol + phosphate (phosphatidate phosphatases are key enzymes in lipid biosynthesis and signaling. Type I PAP enzymes participate in de-novo phospholipid biosynthesis, whereas type II PAP enzymes have an established role in lipid signaling. The eukaryotic, endoplasmic reticulum-resident PA-PSP is a bifunctional enzyme with specific type II PAP activity, and regulates, in addition to type I PAPs, the de-novo biosynthesis of phospholipids and triacylglycerols); Homo sapiens [Theofilopoulos 2008]
- a 3-sn-phosphatidate + H2O -> a 1,2-diacyl-sn-glycerol + phosphate (the enzyme is involved in lipid synthesis and cell signalling); Vigna unguiculata [Franca 2008]
- diacylglycerol diphosphate + H2O -> phosphatidate + phosphate; Saccharomyces cerevisiae, Arabidopsis thaliana [Oshiro 2003, Paradis 2011]
- diacylglycerol diphosphate + H2O -> phosphatidate + phosphate (the bifunctional DPP1 catalyzes the removal of the beta-phosphate from diacylglycerol diphosphate to form phosphatidate, reaction of EC 3.1.3.B2, and it then removes the phosphate from phosphatidate to form diacylglycerol, zinc-mediated regulation, overview); Saccharomyces cerevisiae, Saccharomyces cerevisiae W303-1A [Han 2004]
- lysophosphatidic acid + H2O -> monoacylglycerol + phosphate; Homo sapiens, Mus musculus, Rattus norvegicus, Canis lupus familiaris, Saccharomyces cerevisiae, Drosophila melanogaster [Long 2005, Long 2006, Pyne 2005, Han 2006, Brindley 2004]
- lysophosphatidic acid + H2O -> monoacylglycerol + phosphate (LPP3 regulates intracellular and extracellular lysophosphatidic acid and sphingosine-1-phosphate signalling through the dephosphorylation of these bioactive lipids); Mus musculus, Homo sapiens [Busnelli 2018]
- phosphatidate + H2O -> 1,2-diacyl-sn-glycerol + phosphate; Yarrowia lipolytica, Yarrowia lipolytica Po1g [Hardman 2018]
- phosphatidate + H2O -> 1,2-diacyl-sn-glycerol + phosphate (biochemical regulation of PA phosphatases involving phospholipids, nucleotides ATP and CTP and the cAMP-dependent protein kinase A, phosphorylation does not affect substrate binding but does alter the catalytic step in the reaction, overview, PA phosphatase activity is regulated by biochemical and genetic mechanisms in a reciprocal manner with the regulation of the phospholipid biosynthetic enzyme phosphatidylserin synthase, overview); Saccharomyces cerevisiae [Carman 1997]
- phosphatidate + H2O -> diacyl-sn-glycerol + phosphate (preferred substrate); Saccharomyces cerevisiae [Oshiro 2003]
- phosphatidate + H2O -> diacyl-sn-glycerol + phosphate (the bifunctional DPP1 catalyzes the removal of the beta-phosphate from diacylglycerol diphosphate to form phosphatidate, reaction of EC 3.1.3.B2, and it then removes the phosphate from phosphatidate to form diacylglycerol, zinc-mediated regulation, overview); Saccharomyces cerevisiae, Saccharomyces cerevisiae W303-1A [Han 2004]
- phosphatidic acid + H2O -> 1,2-diacyl-sn-glycerol + phosphate; Drosophila melanogaster, Mus musculus, Saccharomyces cerevisiae, Arabidopsis thaliana [Garcia-Murillas 2006, Donkor 2007, Ren 2010, Paradis 2011, Craddock 2015]
- phosphatidic acid + H2O -> 1,2-diacylglycerol + phosphate; Homo sapiens [Han 2006]
- phosphatidic acid + H2O -> 1,2-diacylglycerol + phosphate (PAP activity has a central role in the synthesis of phospholipids and triacylglycerol through its product diacylglycerol, and it also generates and/or degrades lipid-signaling molecules that are related to phosphatidate, isozyme PAP1 plays a role in the transcriptional regulation of phospholipid synthesis, overview); Saccharomyces cerevisiae [Carman 2006]

References:
[Walton 1984] Walton, P.A.; Possmeyer, F. The role of Mg2+-dependent phosphatidate phosphohydrolase in pulmonary glycerolipid biosynthesis (1984), Biochim. Biophys. Acta, 796, 364-372.
[Block 1983] Block, M.A.; Dorne, A.J.; Joyard, J.; Douce, R. The phosphatidic acid phosphatase of the chloroplast envelope is located on the inner envelope membrane (1983), FEBS Lett., 164, 111-115.
[Casola 1979] Casola, P.G.; Possmayer, F. Pulmonary phosphatidic acid phosphatase. Properties of membrane-bound phosphatidate-dependent phosphatidic acid phosphatase in rat lung (1979), Biochim. Biophys. Acta, 574, 212-225.
[Spitzer 1978] Spitzer, H.L.; Johnston, J.M. Characterization of phosphatidate phosphohydrolase activity associated with isolated lamellar bodies (1978), Biochim. Biophys. Acta, 531, 275-285.
[Carman 1997] Carman, G.M. Phosphatidate phosphatases and diacylglycerol pyrophosphate phosphatases in Saccharomyces cerevisiae and Escherichia coli (1997), Biochim. Biophys. Acta, 1348, 45-55.
[Balboa 1998] Balboa, M.A.; Balsinde, J.; Dennis, E.A. Involvement of phosphatidate phosphohydrolase in arachidonic acid mobilization in human amniotic WISH cells (1998), J. Biol. Chem., 273, 7684-7690.
[Kai 1997] Kai, M.; Wada, I.; Imai, S.; Sakane, F.; Kanoh, H. Cloning and characterization of two human isozymes of Mg2+-independent phosphatidic acid phosphatase (1997), J. Biol. Chem., 272, 24572-24578.
[Schoonderwoerd 1990] Schoonderwoerd, K.; Broekhoven-Schokker, S.; Hulsmann, W.C.; Stam, H. Properties of phosphatidate phosphohydrolase and diacylglycerol acyltransferase activities in the isolated rat heart (1990), Biochem. J., 268, 487-492.
[Day 1993] Day, C.P.; Burt, A.D.; Brown, A.S.M.; Bennett, M.K.; Farrell, D.J.; James, O.F.W.; Yeaman, S.J. Plasma membrane form of phosphatidate phosphohydrolase: a possible role in signal transduction during liver fibrogenesis (1993), Clin. Sci., 85, 281-287.
[Martin 1991] Martin, A.; Gomez-Munoz, A.; Jamal, Z.; Brindley, D.N. Characterization and assay of phosphatidate phosphatase (1991), Methods Enzymol., 197, 553-563.
[Berg 1997] Berg, S.; Wieslander, A. Purification of a phosphatase which hydrolyzes phosphatidic acid, a key intermediate in glucolipid synthesis in Acholeplasma laidlawii A membranes (1997), Biochim. Biophys. Acta, 1330, 225-232.
[Morlock 1991] Morlock, K.R.; McLaughlin, J.J.; Lin, Y.P.; Carman, G.M. Phosphatidate phosphatase from Saccharomyces cerevisiae. Isolation of 45- and 104-kDa forms of the enzyme that are differentially regulated by inositol (1991), J. Biol. Chem., 266, 3586-3593.
[English 1997] English, D.; Martin, M.; Harvea, K.A.; Akard, L.P.; Allen, R.; Widlanski, T.S.; Garcia, J.G.; Siddiqui, R.A. Characterization and purification of neutrophil ecto-phosphatidic acid phosphohydrolase (1997), Biochem. J., 324, 941-950.
[Nanjundan 2000] Nanjundan, M.; Possmayer, F. Characterization of the pulmonary N-ethylmaleimide-insensitive phosphatidate phosphohydrolase (2000), Exp. Lung Res., 26, 361-381.
[Rahman 2002] Rahman, S.M.; Huda, M.N.; Uddin, M.N.; Akhteruzzaman, S. Short-term administration of conjugated linoleic acid reduces liver triglyceride concentration and phosphatidate phosphohydrolase activity in OLETF rats (2002), J. Biochem. Mol. Biol., 35, 494-497.
[Fuentes 2003] Fuentes, L.; Perez, R.; Nieto, M.L.; Balsinde, J.; Balboa, M.A. Bromoenol lactone promotes cell death by a mechanism involving phosphatidate phosphohydrolase-1 rather than calcium-independent phospholipase A2 (2003), J. Biol. Chem., 278, 44683-44690.
[Wu 2000] Wu, W.I.; Carman, G.M. Kinetic analysis of sphingoid base inhibition of yeast phosphatidate phosphatase (2000), Methods Enzymol., 312, 373-380.
[Long 2005] Long, J.; Darroch, P.; Wan, K.F.; Kong, K.C.; Ktistakis, N.; Pyne, N.J.; Pyne, S. Regulation of cell survival by lipid phosphate phosphatases involves the modulation of intracellular phosphatidic acid and sphingosine 1-phosphate pools (2005), Biochem. J., 391, 25-32.
[Long 2006] Long, J.S.; Yokoyama, K.; Tigyi, G.; Pyne, N.J.; Pyne, S. Lipid phosphate phosphatase-1 regulates lysophosphatidic acid- and platelet-derived-growth-factor-induced cell migration (2006), Biochem. J., 394, 495-500.
[Pyne 2005] Pyne, S.; Long, J.S.; Ktistakis, N.T.; Pyne, N.J. Lipid phosphate phosphatases and lipid phosphate signalling (2005), Biochem. Soc. Trans., 33, 1370-1374.
[Burnett 2004] Burnett, C.; Makridou, P.; Hewlett, L.; Howard, K. Lipid phosphate phosphatases dimerise, but this interaction is not required for in vivo activity (2004), BMC Biochem., 5, 2.
[Yue 2004] Yue, J.; Yokoyama, K.; Balazs, L.; Baker, D.L.; Smalley, D.; Pilquil, C.; Brindley, D.N.; Tigyi, G. Mice with transgenic overexpression of lipid phosphate phosphatase-1 display multiple organotypic deficits without alteration in circulating lysophosphatidate level (2004), Cell. Signal., 16, 385-399.
[Han 2006] Han, G.S.; Wu, W.I.; Carman, G.M. The Saccharomyces cerevisiae lipin homologue is a Mg2+-dependent phosphatidate phosphatase enzyme (2006), J. Biol. Chem., 281, 9210-9218.
[Brindley 2004] Brindley, D.N. Lipid phosphate phosphatases and related proteins: signaling functions in development, cell division, and cancer (2004), J. Cell. Biochem., 92, 900-912.
[Pasquare 2004] Pasquare, S.J.; Salvador, G.A.; Giusto, N.M. Phospholipase D and phosphatidate phosphohydrolase activities in rat cerebellum during aging (2004), Lipids, 39, 553-560.
[Sun 2005] Sun, L.; Gu, S.; Sun, Y.; Zheng, D.; Wu, Q.; Li, X.; Dai, J.; Ji, C.; Xie, Y.; Mao, Y. Cloning and characterization of a novel human phosphatidic acid phosphatase type 2, PAP2d, with two different transcripts PAP2d_v1 and PAP2d_v2 (2005), Mol. Cell. Biochem., 272, 91-96.
[Garcia-Murillas 2006] Garcia-Murillas, I.; Pettitt, T.; Macdonald, E.; Okkenhaug, H.; Georgiev, P.; Trivedi, D.; Hassan, B.; Wakelam, M.; Raghu, P. Iazaro encodes a lipid phosphate phosphohydrolase that regulates phosphatidylinositol turnover during Drosophila phototransduction (2006), Neuron, 49, 533-546.
[Pyne 2004] Pyne, S.; Kong, K.C.; Darroch, P.I. Lysophosphatidic acid and sphingosine 1-phosphate biology: the role of lipid phosphate phosphatases (2004), Semin. Cell Dev. Biol., 15, 491-501.
[Burgdorf 2008] Burgdorf, C.; Prey, A.; Richardt, G.; Kurz, T. A HPLC-fluorescence detection method for determination of phosphatidic acid phosphohydrolase activity: application in human myocardium (2008), Anal. Biochem., 374, 291-297.
[Ishida 2007] Ishida, T.; Iwai, A.; Hijikata, M.; Shimotohno, K. The expression of phosphatidic acid phosphatase 2a, which hydrolyzes lipids to generate diacylglycerol, is regulated by p73, a member of the p53 family (2007), Biochem. Biophys. Res. Commun., 353, 74-79.
[Oshiro 2003] Oshiro, J.; Han, G.S.; Carman, G.M. Diacylglycerol pyrophosphate phosphatase in Saccharomyces cerevisiae (2003), Biochim. Biophys. Acta, 1635, 1-9.
[Kwon 2006] Kwon, Y.; Montell, C. Dependence on the Lazaro phosphatidic acid phosphatase for the maximum light response (2006), Curr. Biol., 16, 723-729.
[Gowri 2007] Gowri, P.M.; Sengupta, S.; Bertera, S.; Katzenellenbogen, B.S. Lipin1 regulation by estrogen in uterus and liver: implications for diabetes and fertility (2007), Endocrinology, 148, 3685-3693.
[Takeuchi 2007] Takeuchi, M.; Harigai, M.; Momohara, S.; Ball, E.; Abe, J.; Furuichi, K.; Kamatani, N. Cloning and characterization of DPPL1 and DPPL2, representatives of a novel type of mammalian phosphatidate phosphatase (2007), Gene, 399, 174-180.
[Han 2004] Han, G.S.; Johnston, C.N.; Carman, G.M. Vacuole membrane topography of the DPP1-encoded diacylglycerol pyrophosphate phosphatase catalytic site from Saccharomyces cerevisiae (2004), J. Biol. Chem., 279, 5338-5345.
[Grkovich 2006] Grkovich, A.; Johnson, C.A.; Buczynski, M.W.; Dennis, E.A. Lipopolysaccharide-induced cyclooxygenase-2 expression in human U937 macrophages is phosphatidic acid phosphohydrolase-1-dependent (2006), J. Biol. Chem., 281, 32978-32987.
[Morris 2006] Morris, K.E.; Schang, L.M.; Brindley, D.N. Lipid phosphate phosphatase-2 activity regulates S-phase entry of the cell cycle in Rat2 fibroblasts (2006), J. Biol. Chem., 281, 9297-9306.
[Harris 2007] Harris, T.E.; Huffman, T.A.; Chi, A.; Shabanowitz, J.; Hunt, D.F.; Kumar, A.; Lawrence, J.C. Insulin controls subcellular localization and multisite phosphorylation of the phosphatidic acid phosphatase, lipin 1 (2007), J. Biol. Chem., 282, 277-286.
[Nakamura 2007] Nakamura, Y.; Tsuchiya, M.; Ohta, H. Plastidic phosphatidic acid phosphatases identified in a distinct subfamily of lipid phosphate phosphatases with prokaryotic origin (2007), J. Biol. Chem., 282, 29013-29021.
[Donkor 2007] Donkor, J.; Sariahmetoglu, M.; Dewald, J.; Brindley, D.N.; Reue, K. Three mammalian lipins act as phosphatidate phosphatases with distinct tissue expression patterns (2007), J. Biol. Chem., 282, 3450-3457.
[Han 2007] Han, G.S.; Siniossoglou, S.; Carman, G.M. The cellular functions of the yeast lipin homolog PAH1p are dependent on its phosphatidate phosphatase activity (2007), J. Biol. Chem., 282, 37026-37035.
[Sigal 2007] Sigal, Y.J.; Quintero, O.A.; Cheney, R.E.; Morris, A.J. Cdc42 and ARP2/3-independent regulation of filopodia by an integral membrane lipid-phosphatase-related protein (2007), J. Cell Sci., 120, 340-352.
[Albert 2008] Albert, D.; Pergola, C.; Koeberle, A.; Dodt, G.; Steinhilber, D.; Werz, O. The role of diacylglyceride generation by phospholipase D and phosphatidic acid phosphatase in the activation of 5-lipoxygenase in polymorphonuclear leukocytes (2008), J. Leukoc. Biol., 83, 1019-1027.
[Carman 2006] Carman, G.M.; Han, G.S. Roles of phosphatidate phosphatase enzymes in lipid metabolism (2006), Trends Biochem. Sci., 31, 694-699.
[Theofilopoulos 2008] Theofilopoulos, S.; Lykidis, A.; Leondaritis, G.; Mangoura, D. Novel function of the human presqualene diphosphate phosphatase as a type II phosphatidate phosphatase in phosphatidylcholine and triacylglyceride biosynthesis pathways (2008), Biochim. Biophys. Acta, 1781, 731-742.
[Grkovich 2009] Grkovich, A.; Armando, A.; Quehenberger, O.; Dennis, E.A. TLR-4 mediated group IVA phospholipase A2 activation is phosphatidic acid phosphohydrolase 1 and protein kinase C dependent (2009), Biochim. Biophys. Acta, 1791, 975-982.
[Zhang 2008a] Zhang, Y.; Yang, Z.; Huang, X.; Peng, J.; Fei, X.; Gu, S.; Xie, Y.; Ji, C.; Mao, Y. Cloning, expression, and characterization of a thermostable PAP2L2, a new member of the type-2 phosphatidic acid phosphatase family from Geobacillus toebii T-85 (2008), Biosci. Biotechnol. Biochem., 72, 3134-3141.
[Ryu 2009] Ryu, D.; Oh, K.J.; Jo, H.Y.; Hedrick, S.; Kim, Y.N.; Hwang, Y.J.; Park, T.S.; Han, J.S.; Choi, C.S.; Montminy, M.; Koo, S.H. TORC2 regulates hepatic insulin signaling via a mammalian phosphatidic acid phosphatase, LIPIN1 (2009), Cell Metab., 9, 240-251.
[Grimsey 2008] Grimsey, N.; Han, G.S.; OHara, L.; Rochford, J.J.; Carman, G.M.; Siniossoglou, S. Temporal and spatial regulation of the phosphatidate phosphatases lipin 1 and 2 (2008), J. Biol. Chem., 283, 29166-29174.
[Carman 2009a] Carman, G.M.; Han, G. Phosphatidic acid phosphatase, a key enzyme in the regulation of lipid synthesis (2009), J. Biol. Chem., 284, 2593-2597.
[Gropler 2009] Gropler, M.C.; Harris, T.E.; Hall, A.M.; Wolins, N.E.; Gross, R.W.; Han, X.; Chen, Z.; Finck, B.N. Lipin 2 is a liver-enriched phosphatidate phosphohydrolase enzyme that is dynamically regulated by fasting and obesity in mice (2009), J. Biol. Chem., 284, 6763-6772.
[Reue 2008] Reue, K.; Brindley, D.N. Thematic Review Series: Glycerolipids. Multiple roles for lipins/phosphatidate phosphatase enzymes in lipid metabolism (2008), J. Lipid Res., 49, 2493-2503.
[Bou Khalil 2009] Bou Khalil, M.; Sundaram, M.; Zhang, H.Y.; Links, P.H.; Raven, J.F.; Manmontri, B.; Sariahmetoglu, M.; Tran, K.; Reue, K.; Brindley, D.N.; Yao, Z. The level and compartmentalization of phosphatidate phosphatase-1 (lipin-1) control the assembly and secretion of hepatic VLDL (2009), J. Lipid Res., 50, 47-58.
[Pasquare 2008] Pasquare, S.J.; Salvador, G.A.; Giusto, N.M. Involvement of lysophosphatidic acid, sphingosine 1-phosphate and ceramide 1-phosphate in the metabolization of phosphatidic acid by lipid phosphate phosphatases in bovine rod outer segments (2008), Neurochem. Res., 33, 1205-1215.
[Franca 2008] Franca, M.G.; Matos, A.R.; Darcy-Lameta, A.; Passaquet, C.; Lichtle, C.; Zuily-Fodil, Y.; Pham-Thi, A.T. Cloning and characterization of drought-stimulated phosphatidic acid phosphatase genes from Vigna unguiculata (2008), Plant Physiol. Biochem., 46, 1093-1100.
[Ren 2010] Ren, H.; Federico, L.; Huang, H.; Sunkara, M.; Drennan, T.; Frohman, M.; Smyth, S.; Morris, A. A phosphatidic acid binding/nuclear localization motif determines lipin1 function in lipid metabolism and adipogenesis (2010), Mol. Biol. Cell, 21, 3171-3181.
[Paradis 2011] Paradis, S.; Villasuso, A.L.; Aguayo, S.S.; Maldiney, R.; Habricot, Y.; Zalejski, C.; Machado, E.; Sotta, B.; Miginiac, E.; Jeannette, E. Arabidopsis thaliana lipid phosphate phosphatase 2 is involved in abscisic acid signalling in leaves (2011), Plant Physiol. Biochem., 49, 357-362.
[Hernandez 2015] Hernandez, M.A.; Comba, S.; Arabolaza, A.; Gramajo, H.; Alvarez, H.M. Overexpression of a phosphatidic acid phosphatase type 2 leads to an increase in triacylglycerol production in oleaginous Rhodococcus strains (2015), Appl. Microbiol. Biotechnol., 99, 2191-2207.
[Comba 2013] Comba, S.; Menendez-Bravo, S.; Arabolaza, A.; Gramajo, H. Identification and physiological characterization of phosphatidic acid phosphatase enzymes involved in triacylglycerol biosynthesis in Streptomyces coelicolor (2013), Microb. Cell Fact., 12, 0009.
[Carman 2018] Carman, G.M.; Han, G.S. Phosphatidate phosphatase regulates membrane phospholipid synthesis via phosphatidylserine synthase (2018), Adv. Biol. Regul., 67, 49-58 .
[Busnelli 2018] Busnelli, M.; Manzini, S.; Parolini, C.; Escalante-Alcalde, D.; Chiesa, G. Lipid phosphate phosphatase 3 in vascular pathophysiology (2018), Atherosclerosis, 271, 156-165 .
[Wang 2019] Wang, W.; Xin, J.; Yang, X.; Lam, S.; Shui, G.; Wang, Y.; Huang, X. Lipid-gene regulatory network reveals coregulations of triacylglycerol with phosphatidylinositol/lysophosphatidylinositol and with hexosyl-ceramide (2019), Biochim. Biophys. Acta, 1864, 168-180 .
[Touat-Hamici 2016] Touat-Hamici, Z.; Weidmann, H.; Blum, Y.; Proust, C.; Durand, H.; Iannacci, F.; Codoni, V.; Gaignard, P.; Therond, P.; Civelek, M.; Karabina, S.A.; Lusis, A.J.; Cambien, F.; Ninio, E. Role of lipid phosphate phosphatase 3 in human aortic endothelial cell function (2016), Cardiovasc. Res., 112, 702-713 .
[Mu 2019] Mu, C.; Pan, C.; Han, Q.; Liu, Q.; Wang, Y.; Sang, J. Phosphatidate phosphatase Pah1 has a role in the hyphal growth and virulence of Candida albicans (2019), Fungal Genet. Biol., 124, 47-58 .
[Jin 2015] Jin, H.H.; Jiang, J.G. Phosphatidic acid phosphatase and diacylglycerol acyltransferase potential targets for metabolic engineering of microorganism oil (2015), J. Agric. Food Chem., 63, 3067-3077 .
[Carman 2009b] Carman, G.M.; Han, G.S. Phosphatidic acid phosphatase, a key enzyme in the regulation of lipid synthesis (2009), J. Biol. Chem., 284, 2593-2597 .
[Han 2017] Han, G.S.; Carman, G.M. Yeast PAH1-encoded phosphatidate phosphatase controls the expression of CHO1-encoded phosphatidylserine synthase for membrane phospholipid synthesis (2017), J. Biol. Chem., 292, 13230-13242 .
[Park 2017] Park, Y.; Han, G.S.; Carman, G.M. A conserved tryptophan within the WRDPLVDID domain of yeast Pah1 phosphatidate phosphatase is required for its in vivo function in lipid metabolism (2017), J. Biol. Chem., 292, 19580-19589 .
[Craddock 2015] Craddock, C.P.; Adams, N.; Bryant, F.M.; Kurup, S.; Eastmond, P.J. Phosphatidic acid phosphohydrolase regulates phosphatidylcholine biosynthesis in Arabidopsis by phosphatidic acid-mediated activation of CTP phosphocholine cytidylyltransferase activity (2015), Plant Cell, 27, 1251-1264 .
[Federico 2018] Federico, L.; Yang, L.; Brandon, J.; Panchatcharam, M.; Ren, H.; Mueller, P.; Sunkara, M.; Escalante-Alcalde, D.; Morris, A.J.; Smyth, S.S. Lipid phosphate phosphatase 3 regulates adipocyte sphingolipid synthesis, but not developmental adipogenesis or diet-induced obesity in mice (2018), PLoS ONE, 13, e0198063 .
[Mingorance 2018] Mingorance, L.; Castro, V.; Avila-Perez, G.; Calvo, G.; Rodriguez, M.J.; Carrascosa, J.L.; Perez-Del-Pulgar, S.; Forns, X.; Gastaminza, P. Host phosphatidic acid phosphatase lipin1 is rate limiting for functional hepatitis C virus replicase complex formation (2018), PLoS Pathog., 14, e1007284 .
[Hardman 2018] Hardman, D.; Ukey, R.; Fakas, S. Phosphatidate phosphatase activity is induced during lipogenesis in the oleaginous yeast Yarrowia lipolytica (2018), Yeast, 35, 619-625 .